Reaction: Cu2+ + O2 + Reactive black 5 <-> 2 H2O + Oxidized reactive black 5 (SABIO-RK)

Escherichia coli: laccase (EC 1.10.3.2), cueO (P36649). Source: An enzymatic system for decolorization of wastewater dyes using immobilized CueO laccase-like multicopper oxidase on poly-3-hydroxybutyrate (PMID 29896867).
  Cu2+ + Reactive black 5 + O2 => H2O + Oxidized reactive black 5; rate law Michaelis-Menten; recombinant; pH 7, 25 °C; Km(Cu2+) 0.00015 ± 5e-05 M, concentration(Cu2+) 0 to 0.0002 M